Ortholog: syndecan 4
KEGG ortholog K16338
Symbol: SDC4

[Pathways]
- ECM-receptor interaction (map04512)
- Cell adhesion molecules (map04514)
- Cytoskeleton in muscle cells (map04820)
- Proteoglycans in cancer (map05205)
- Fluid shear stress and atherosclerosis (map05418)

[Functional classification]
- KEGG Orthology (KO) > Brite Hierarchies > Protein families: signaling and cellular processes > Proteoglycans
- Proteoglycans > Cell surface proteoglycans > Syndecan family (transmembrane HSPG)

[Genes in model organisms]
- Homo sapiens (human): SDC4
- Mus musculus (house mouse): Sdc4
- Rattus norvegicus (rat): Sdc4
- Danio rerio (zebrafish): sdc4

[References]
- David G et al. Molecular cloning of amphiglycan, a novel integral membrane heparan sulfate proteoglycan expressed by epithelial and fibroblastic cells. J Cell Biol 118:961-9 (1992) PMID:1500433
- Baietti MF et al. Syndecan-syntenin-ALIX regulates the biogenesis of exosomes. Nat Cell Biol 14:677-85 (2012) doi:10.1038/ncb2502
